Hydrolysis: reactions of human microbiome metabolites

Source: MiMeDB, the Microbial Metabolites Database

Reactions (main precursor => main product)
PC(18:4(6Z,9Z,12Z,15Z)/18:1(9Z)) => Stearidonic acid; enzyme: cGAMP-activated phospholipase; found in 3 microbes, among them Escherichia coli, Vibrio cholerae; source RHEA
PC(18:4(6Z,9Z,12Z,15Z)/18:2(9Z,12Z)) => Stearidonic acid; enzyme: cGAMP-activated phospholipase; found in 3 microbes, among them Escherichia coli, Vibrio cholerae; source RHEA
PC(18:4(6Z,9Z,12Z,15Z)/20:1(11Z)) => Stearidonic acid; enzyme: cGAMP-activated phospholipase; found in 3 microbes, among them Escherichia coli, Vibrio cholerae; source RHEA
PC(18:4(6Z,9Z,12Z,15Z)/20:2(11Z,14Z)) => Stearidonic acid; enzyme: cGAMP-activated phospholipase; found in 3 microbes, among them Escherichia coli, Vibrio cholerae; source RHEA
PC(18:4(6Z,9Z,12Z,15Z)/22:0) => Stearidonic acid; enzyme: cGAMP-activated phospholipase; found in 3 microbes, among them Escherichia coli, Vibrio cholerae; source RHEA
PC(18:4(6Z,9Z,12Z,15Z)/22:1(13Z)) => Stearidonic acid; enzyme: cGAMP-activated phospholipase; found in 3 microbes, among them Escherichia coli, Vibrio cholerae; source RHEA
PC(18:4(6Z,9Z,12Z,15Z)/24:0) => Stearidonic acid; enzyme: cGAMP-activated phospholipase; found in 3 microbes, among them Escherichia coli, Vibrio cholerae; source RHEA
PC(18:4(6Z,9Z,12Z,15Z)/20:0) => Stearidonic acid; enzyme: cGAMP-activated phospholipase; found in 3 microbes, among them Escherichia coli, Vibrio cholerae; source RHEA
PC(22:5(4Z,7Z,10Z,13Z,16Z)/14:0) => (4Z,7Z,10Z,13Z,16Z)-Docosa-4,7,10,13,16-Pentaenoic Acid; enzyme: cGAMP-activated phospholipase; found in 3 microbes, among them Escherichia coli, Vibrio cholerae; source RHEA
PC(22:5(4Z,7Z,10Z,13Z,16Z)/14:1(9Z)) => (4Z,7Z,10Z,13Z,16Z)-Docosa-4,7,10,13,16-Pentaenoic Acid; enzyme: cGAMP-activated phospholipase; found in 3 microbes, among them Escherichia coli, Vibrio cholerae; source RHEA
PC(22:0/14:1(9Z)) => Behenic acid; enzyme: cGAMP-activated phospholipase; found in 3 microbes, among them Escherichia coli, Vibrio cholerae; source RHEA
PC(22:0/18:2(9Z,12Z)) => Behenic acid; enzyme: cGAMP-activated phospholipase; found in 3 microbes, among them Escherichia coli, Vibrio cholerae; source RHEA
PC(22:0/18:3(6Z,9Z,12Z)) => Behenic acid; enzyme: cGAMP-activated phospholipase; found in 3 microbes, among them Escherichia coli, Vibrio cholerae; source RHEA
PC(22:0/18:3(9Z,12Z,15Z)) => Behenic acid; enzyme: cGAMP-activated phospholipase; found in 3 microbes, among them Escherichia coli, Vibrio cholerae; source RHEA
PC(22:0/18:4(6Z,9Z,12Z,15Z)) => Behenic acid; enzyme: cGAMP-activated phospholipase; found in 3 microbes, among them Escherichia coli, Vibrio cholerae; source RHEA
PC(22:0/20:1(11Z)) => Behenic acid; enzyme: cGAMP-activated phospholipase; found in 3 microbes, among them Escherichia coli, Vibrio cholerae; source RHEA
PC(22:0/20:2(11Z,14Z)) => Behenic acid; enzyme: cGAMP-activated phospholipase; found in 3 microbes, among them Escherichia coli, Vibrio cholerae; source RHEA
PC(22:0/20:4(5Z,8Z,11Z,14Z)) => Behenic acid; enzyme: cGAMP-activated phospholipase; found in 3 microbes, among them Escherichia coli, Vibrio cholerae; source RHEA
PC(22:0/20:4(8Z,11Z,14Z,17Z)) => Behenic acid; enzyme: cGAMP-activated phospholipase; found in 3 microbes, among them Escherichia coli, Vibrio cholerae; source RHEA
PC(14:1(11Z)/15:0) => 2-Palmitoylglycerophosphocholine; enzyme: cGAMP-activated phospholipase; found in 3 microbes, among them Escherichia coli, Vibrio cholerae; source RHEA
PC(14:1(11Z)/18:1(9Z)) => 2-Oleoylglycerophosphocholine; enzyme: cGAMP-activated phospholipase; found in 3 microbes, among them Escherichia coli, Vibrio cholerae; source RHEA
PC(15:1(11Z)/18:1(9Z)) => 2-Oleoylglycerophosphocholine; enzyme: cGAMP-activated phospholipase; found in 3 microbes, among them Escherichia coli, Vibrio cholerae; source RHEA
PC(15:1(9Z)/18:1(9Z)) => 2-Oleoylglycerophosphocholine; enzyme: cGAMP-activated phospholipase; found in 3 microbes, among them Escherichia coli, Vibrio cholerae; source RHEA
PC(16:0/18:1(9Z)) => 2-Oleoylglycerophosphocholine; enzyme: cGAMP-activated phospholipase; found in 3 microbes, among them Escherichia coli, Vibrio cholerae; source RHEA
PC(16:1(9Z)/18:1(9Z)) => 2-Oleoylglycerophosphocholine; enzyme: cGAMP-activated phospholipase; found in 3 microbes, among them Escherichia coli, Vibrio cholerae; source RHEA
PC(18:1(11Z)/18:1(9Z)) => 2-Oleoylglycerophosphocholine; enzyme: cGAMP-activated phospholipase; found in 3 microbes, among them Escherichia coli, Vibrio cholerae; source RHEA
PC(18:1(9Z)/18:1(9Z)) => 2-Oleoylglycerophosphocholine; enzyme: cGAMP-activated phospholipase; found in 3 microbes, among them Escherichia coli, Vibrio cholerae; source RHEA
PC(20:3(5Z,8Z,11Z)/14:1(9Z)) => 5,8,11-Eicosatrienoic acid; enzyme: cGAMP-activated phospholipase; found in 3 microbes, among them Escherichia coli, Vibrio cholerae; source RHEA
PC(20:3(5Z,8Z,11Z)/16:0) => 5,8,11-Eicosatrienoic acid; enzyme: cGAMP-activated phospholipase; found in 3 microbes, among them Escherichia coli, Vibrio cholerae; source RHEA
PC(20:3(5Z,8Z,11Z)/16:1(9Z)) => 5,8,11-Eicosatrienoic acid; enzyme: cGAMP-activated phospholipase; found in 3 microbes, among them Escherichia coli, Vibrio cholerae; source RHEA
PC(20:3(5Z,8Z,11Z)/18:0) => 5,8,11-Eicosatrienoic acid; enzyme: cGAMP-activated phospholipase; found in 3 microbes, among them Escherichia coli, Vibrio cholerae; source RHEA
PC(20:3(5Z,8Z,11Z)/18:1(11Z)) => 5,8,11-Eicosatrienoic acid; enzyme: cGAMP-activated phospholipase; found in 3 microbes, among them Escherichia coli, Vibrio cholerae; source RHEA
PC(20:3(5Z,8Z,11Z)/18:1(9Z)) => 5,8,11-Eicosatrienoic acid; enzyme: cGAMP-activated phospholipase; found in 3 microbes, among them Escherichia coli, Vibrio cholerae; source RHEA
PC(20:3(5Z,8Z,11Z)/18:2(9Z,12Z)) => 5,8,11-Eicosatrienoic acid; enzyme: cGAMP-activated phospholipase; found in 3 microbes, among them Escherichia coli, Vibrio cholerae; source RHEA
PC(20:3(5Z,8Z,11Z)/18:3(6Z,9Z,12Z)) => 5,8,11-Eicosatrienoic acid; enzyme: cGAMP-activated phospholipase; found in 3 microbes, among them Escherichia coli, Vibrio cholerae; source RHEA
PC(20:3(5Z,8Z,11Z)/18:3(9Z,12Z,15Z)) => 5,8,11-Eicosatrienoic acid; enzyme: cGAMP-activated phospholipase; found in 3 microbes, among them Escherichia coli, Vibrio cholerae; source RHEA
PC(20:3(5Z,8Z,11Z)/20:0) => 5,8,11-Eicosatrienoic acid; enzyme: cGAMP-activated phospholipase; found in 3 microbes, among them Escherichia coli, Vibrio cholerae; source RHEA
PC(20:3(5Z,8Z,11Z)/20:1(11Z)) => 5,8,11-Eicosatrienoic acid; enzyme: cGAMP-activated phospholipase; found in 3 microbes, among them Escherichia coli, Vibrio cholerae; source RHEA
PC(20:3(5Z,8Z,11Z)/20:2(11Z,14Z)) => 5,8,11-Eicosatrienoic acid; enzyme: cGAMP-activated phospholipase; found in 3 microbes, among them Escherichia coli, Vibrio cholerae; source RHEA
PC(20:3(5Z,8Z,11Z)/22:1(13Z)) => 5,8,11-Eicosatrienoic acid; enzyme: cGAMP-activated phospholipase; found in 3 microbes, among them Escherichia coli, Vibrio cholerae; source RHEA
PC(20:3(5Z,8Z,11Z)/14:0) => 5,8,11-Eicosatrienoic acid; enzyme: cGAMP-activated phospholipase; found in 3 microbes, among them Escherichia coli, Vibrio cholerae; source RHEA
PC(15:1(11Z)/15:1(11Z)) => (11Z)-Pentadecenoic acid; enzyme: cGAMP-activated phospholipase; found in 3 microbes, among them Escherichia coli, Vibrio cholerae; source RHEA
PC(15:1(11Z)/15:1(9Z)) => (11Z)-Pentadecenoic acid; enzyme: cGAMP-activated phospholipase; found in 3 microbes, among them Escherichia coli, Vibrio cholerae; source RHEA
PC(15:1(11Z)/16:0) => (11Z)-Pentadecenoic acid; enzyme: cGAMP-activated phospholipase; found in 3 microbes, among them Escherichia coli, Vibrio cholerae; source RHEA
PC(15:1(11Z)/16:1(11Z)) => (11Z)-Pentadecenoic acid; enzyme: cGAMP-activated phospholipase; found in 3 microbes, among them Escherichia coli, Vibrio cholerae; source RHEA
PC(15:1(11Z)/16:1(9Z)) => (11Z)-Pentadecenoic acid; enzyme: cGAMP-activated phospholipase; found in 3 microbes, among them Escherichia coli, Vibrio cholerae; source RHEA
PC(15:1(11Z)/18:0) => (11Z)-Pentadecenoic acid; enzyme: cGAMP-activated phospholipase; found in 3 microbes, among them Escherichia coli, Vibrio cholerae; source RHEA
PC(15:1(11Z)/18:1(11Z)) => (11Z)-Pentadecenoic acid; enzyme: cGAMP-activated phospholipase; found in 3 microbes, among them Escherichia coli, Vibrio cholerae; source RHEA
PC(15:1(11Z)/20:0) => (11Z)-Pentadecenoic acid; enzyme: cGAMP-activated phospholipase; found in 3 microbes, among them Escherichia coli, Vibrio cholerae; source RHEA
PC(15:1(11Z)/20:1(11Z)) => (11Z)-Pentadecenoic acid; enzyme: cGAMP-activated phospholipase; found in 3 microbes, among them Escherichia coli, Vibrio cholerae; source RHEA
PC(15:1(11Z)/20:1(13Z)) => (11Z)-Pentadecenoic acid; enzyme: cGAMP-activated phospholipase; found in 3 microbes, among them Escherichia coli, Vibrio cholerae; source RHEA
PC(14:1(11Z)/14:1(11Z)) => (11Z)-Tetradecenoic acid; enzyme: cGAMP-activated phospholipase; found in 3 microbes, among them Escherichia coli, Vibrio cholerae; source RHEA
PC(14:1(11Z)/14:1(9Z)) => (11Z)-Tetradecenoic acid; enzyme: cGAMP-activated phospholipase; found in 3 microbes, among them Escherichia coli, Vibrio cholerae; source RHEA
PC(14:1(11Z)/16:1(9Z)) => (11Z)-Tetradecenoic acid; enzyme: cGAMP-activated phospholipase; found in 3 microbes, among them Escherichia coli, Vibrio cholerae; source RHEA
PC(14:1(11Z)/18:1(11Z)) => (11Z)-Tetradecenoic acid; enzyme: cGAMP-activated phospholipase; found in 3 microbes, among them Escherichia coli, Vibrio cholerae; source RHEA
PC(14:1(11Z)/20:0) => (11Z)-Tetradecenoic acid; enzyme: cGAMP-activated phospholipase; found in 3 microbes, among them Escherichia coli, Vibrio cholerae; source RHEA
PC(14:1(11Z)/20:1(11Z)) => (11Z)-Tetradecenoic acid; enzyme: cGAMP-activated phospholipase; found in 3 microbes, among them Escherichia coli, Vibrio cholerae; source RHEA
PC(15:1(9Z)/16:0) => (9Z)-pentadec-9-enoic acid; enzyme: cGAMP-activated phospholipase; found in 3 microbes, among them Escherichia coli, Vibrio cholerae; source RHEA
PC(15:1(9Z)/16:1(11Z)) => (9Z)-pentadec-9-enoic acid; enzyme: cGAMP-activated phospholipase; found in 3 microbes, among them Escherichia coli, Vibrio cholerae; source RHEA
PC(15:1(9Z)/16:1(9Z)) => (9Z)-pentadec-9-enoic acid; enzyme: cGAMP-activated phospholipase; found in 3 microbes, among them Escherichia coli, Vibrio cholerae; source RHEA
PC(15:1(9Z)/18:0) => (9Z)-pentadec-9-enoic acid; enzyme: cGAMP-activated phospholipase; found in 3 microbes, among them Escherichia coli, Vibrio cholerae; source RHEA
PC(15:1(9Z)/18:1(11Z)) => (9Z)-pentadec-9-enoic acid; enzyme: cGAMP-activated phospholipase; found in 3 microbes, among them Escherichia coli, Vibrio cholerae; source RHEA
PC(15:1(9Z)/20:0) => (9Z)-pentadec-9-enoic acid; enzyme: cGAMP-activated phospholipase; found in 3 microbes, among them Escherichia coli, Vibrio cholerae; source RHEA
PC(15:1(9Z)/20:1(11Z)) => (9Z)-pentadec-9-enoic acid; enzyme: cGAMP-activated phospholipase; found in 3 microbes, among them Escherichia coli, Vibrio cholerae; source RHEA
PC(15:1(9Z)/20:1(13Z)) => (9Z)-pentadec-9-enoic acid; enzyme: cGAMP-activated phospholipase; found in 3 microbes, among them Escherichia coli, Vibrio cholerae; source RHEA
PC(16:1(9Z)/14:1(9Z)) => (9Z)-hexadecenoic acid; enzyme: cGAMP-activated phospholipase; found in 3 microbes, among them Escherichia coli, Vibrio cholerae; source RHEA
PC(16:1(9Z)/16:0) => (9Z)-hexadecenoic acid; enzyme: cGAMP-activated phospholipase; found in 3 microbes, among them Escherichia coli, Vibrio cholerae; source RHEA
PC(16:1(9Z)/16:1(11Z)) => (9Z)-hexadecenoic acid; enzyme: cGAMP-activated phospholipase; found in 3 microbes, among them Escherichia coli, Vibrio cholerae; source RHEA
PC(16:1(9Z)/16:1(9Z)) => (9Z)-hexadecenoic acid; enzyme: cGAMP-activated phospholipase; found in 3 microbes, among them Escherichia coli, Vibrio cholerae; source RHEA
PC(16:1(9Z)/18:2(9Z,12Z)) => (9Z)-hexadecenoic acid; enzyme: cGAMP-activated phospholipase; found in 3 microbes, among them Escherichia coli, Vibrio cholerae; source RHEA
PC(16:1(9Z)/18:3(6Z,9Z,12Z)) => (9Z)-hexadecenoic acid; enzyme: cGAMP-activated phospholipase; found in 3 microbes, among them Escherichia coli, Vibrio cholerae; source RHEA
PC(16:1(9Z)/18:3(9Z,12Z,15Z)) => (9Z)-hexadecenoic acid; enzyme: cGAMP-activated phospholipase; found in 3 microbes, among them Escherichia coli, Vibrio cholerae; source RHEA
PC(16:1(9Z)/20:2(11Z,14Z)) => (9Z)-hexadecenoic acid; enzyme: cGAMP-activated phospholipase; found in 3 microbes, among them Escherichia coli, Vibrio cholerae; source RHEA
PC(16:1(9Z)/20:3(5Z,8Z,11Z)) => (9Z)-hexadecenoic acid; enzyme: cGAMP-activated phospholipase; found in 3 microbes, among them Escherichia coli, Vibrio cholerae; source RHEA
PC(16:1(9Z)/20:3(8Z,11Z,14Z)) => (9Z)-hexadecenoic acid; enzyme: cGAMP-activated phospholipase; found in 3 microbes, among them Escherichia coli, Vibrio cholerae; source RHEA
PC(16:1(9Z)/20:4(5Z,8Z,11Z,14Z)) => (9Z)-hexadecenoic acid; enzyme: cGAMP-activated phospholipase; found in 3 microbes, among them Escherichia coli, Vibrio cholerae; source RHEA
PC(16:1(9Z)/20:4(8Z,11Z,14Z,17Z)) => (9Z)-hexadecenoic acid; enzyme: cGAMP-activated phospholipase; found in 3 microbes, among them Escherichia coli, Vibrio cholerae; source RHEA
PC(16:1(9Z)/20:5(5Z,8Z,11Z,14Z,17Z)) => (9Z)-hexadecenoic acid; enzyme: cGAMP-activated phospholipase; found in 3 microbes, among them Escherichia coli, Vibrio cholerae; source RHEA
PC(16:1(9Z)/22:2(13Z,16Z)) => (9Z)-hexadecenoic acid; enzyme: cGAMP-activated phospholipase; found in 3 microbes, among them Escherichia coli, Vibrio cholerae; source RHEA
PC(16:1(9Z)/22:4(7Z,10Z,13Z,16Z)) => (9Z)-hexadecenoic acid; enzyme: cGAMP-activated phospholipase; found in 3 microbes, among them Escherichia coli, Vibrio cholerae; source RHEA